A compound

Properties:
* Sequence: Ala Gly Cys Lys Asn Phe Phe Trp Lys Thr Phe Thr Ser Cys (Disulfide bridge: 3-14)
* Type: Peptide
* Organism: Homo sapiens

Classification:
* Compounds with biological roles > Hormones and transmitters > Peptide hormones > Somatostatin
* Bioactive peptides > Hypothalamic hormones > Growth hormone-releasing hormone / Somatostatin

Name of this compound: Somatostatin-14
KEGG compound C16022
Also called: Somatostatin-1

Cross-references:
* PubChem: 47205333
* ChEBI: 64628
* NIKKAJI: J246.129C
